Organism: Homo sapiens
Source: miRTarBase
Content: experimentally tested microRNA to target interactions; genes are those of the organism named

Repressed targets with strong evidence (5):
- SATB2 (SATB homeobox 2): Luciferase reporter assay, Western blot; PMID 28167280
- MYC (MYC proto-oncogene, bHLH transcription factor): Luciferase reporter assay, qRT-PCR, Western blot; PMID 27398141
- HIPK3 (homeodomain interacting protein kinase 3): Immunoprecipitaion (IP), Luciferase reporter assay, qRT-PCR, Western blotting (site cuaaauucaugUGACACAAa); PMID 32189968
- HEY2 (hes related family bHLH transcription factor with YRPW motif 2): Luciferase reporter assay, Western blotting, qRT-PCR (site aaagcuauuugaGACACAAa); PMID 31565805
- TGFB2 (transforming growth factor beta 2): Luciferase reporter assay, Western blotting, qRT-PCR; PMID 33819188

Weak evidence from HITS-CLIP, PMID 19536157 (6):
- ARMC10 (armadillo repeat containing 10)
- HIF1AN (hypoxia inducible factor 1 subunit alpha inhibitor)
- IL1RAPL1 (interleukin 1 receptor accessory protein like 1)
- PSMC2 (proteasome 26S subunit, ATPase 2)
- SOBP (sine oculis binding protein homolog)
- WIZ (WIZ zinc finger)

Weak evidence from HITS-CLIP, PMID 23313552 (3):
- CENPQ (centromere protein Q)
- PTPN12 (protein tyrosine phosphatase non-receptor type 12)
- THAP6 (THAP domain containing 6)

Weak evidence from HITS-CLIP, PMID 23824327 (13):
- ADAMTS18 (ADAM metallopeptidase with thrombospondin type 1 motif 18)
- CHCT1 (CHD1 helical C-terminal domain containing 1)
- CYB5D1 (cytochrome b5 domain containing 1)
- DOK6 (docking protein 6)
- GAN (gigaxonin)
- PTAR1 (protein prenyltransferase alpha subunit repeat containing 1)
- RASGRP1 (RAS guanyl releasing protein 1)
- SLC8A1 (solute carrier family 8 member A1)
- SMU1 (SMU1 DNA replication regulator and spliceosomal factor)
- SPOP (speckle type BTB/POZ protein)
- SRSF2 (serine and arginine rich splicing factor 2)
- TRIP11 (thyroid hormone receptor interactor 11)
- WIPF2 (WAS/WASL interacting protein family member 2)

Weak evidence from HITS-CLIP, PMID 27418678 (4):
- EXOSC6 (exosome component 6)
- GABBR2 (gamma-aminobutyric acid type B receptor subunit 2)
- OMD (osteomodulin)
- PIGM (phosphatidylinositol glycan anchor biosynthesis class M)

Weak evidence from HITS-CLIP, PMID 28735896 (1):
CMTM6

Weak evidence from PAR-CLIP, HITS-CLIP, PMID 21572407 (1):
- KPNA3 (karyopherin subunit alpha 3)

Weak evidence from PAR-CLIP, PMID 20371350 (10):
LRRC58, RELA, ZNF805, MAP3K7, LBR, RRAS2, DESI1, TES, EIF4G2, IWS1

Weak evidence from PAR-CLIP, PMID 21572407 (6):
- ELOVL5 (ELOVL fatty acid elongase 5)
- RAB10 (RAB10, member RAS oncogene family)
- BAZ2B (bromodomain adjacent to zinc finger domain 2B)
- PDIK1L (PDLIM1 interacting kinase 1 like)
- RREB1 (ras responsive element binding protein 1)
- CDK1 (cyclin dependent kinase 1)

Weak evidence from PAR-CLIP, PMID 22012620 (13):
ANP32E, CBR1, CCDC43, GPR176, PACS1, PARD6B, PLCL1, PRR11, SLC38A2, TATDN2, TOMM20, ZNF100, ZNF223

Weak evidence from PAR-CLIP, PMID 22100165 (29):
HMGN2, CTNND1, LRRC57, TRIM5, GEMIN6, CYP3A5, UBXN2A, RYBP, FGF9, TYRP1, GAS7, BTC, ABI2, CSRP1, STOX2, TRMT5, SEM1, GPR63, MCTS1, ENOX1, VSNL1, TMEM47, SREK1IP1, POU2F1, ABHD2,
NUP42, RBM3, ACTBL2, UBE2Q1

Weak evidence from PAR-CLIP, PMID 22291592 (2):
LRRC40 PAX6

Weak evidence from PAR-CLIP, PMID 23446348 (9):
AMER1, CACNG7, DSE, NR2C2, PLXDC2, PPIL1, PRDX3, ZDHHC5, ZFHX4

Weak evidence from PAR-CLIP, PMID 23592263 (7):
MSMO1, ATXN7L3B, ATF7IP, BCL2L11, NETO2, STARD7, EOGT

Weak evidence from PAR-CLIP, PMID 24398324 (3):
RPS6KB1, CDC50B, SREK1

Weak evidence from PAR-CLIP, PMID 27292025 (2):
- ARSL (arylsulfatase L)
- H2BC12 (H2B clustered histone 12)

microRNA: hsa-miR-599
